Regulog: LldR - Desulfovibrionales
Species: Desulfovibrionales
Database: RegPrecise 3
Biological process: Lactate utilization
Effector: L-lactate
Regulator family: GntR/Others
Regulator type: Transcription factor
Regulation mode: repressor
Genomes: Desulfovibrio desulfuricans G20 (2 genes); Desulfovibrio vulgaris Hildenborough (3 genes); Desulfovibrio vulgaris str. Miyazaki F (2 genes); Desulfohalobium retbaense DSM 5692 (3 genes); Desulfomicrobium baculatum DSM 4028 (4 genes); Desulfovibrio salexigens DSM 2638 (3 genes)
Most common sites: TATTGGTAGGACCAATT, AAGTGGTCAGACCAATT, GATTGGTACAACCAATT, TATTGGTTGGACCAATC, AATTGGTTCAACCAGTG, GAGTGGTTGTACCAATT

Regulated gene orthologs, most conserved first:
- lldR (Lactate-responsive regulator LldR, GntR family): 6 of 6 genomes (Dde_1244, DVU2785, DvMF_1205, Dret_0156, Dbac_1975, Desal_1467)
- lldX (predicted lactate permease, DUF81 family): 5 of 6 genomes (Dde_1245, DVU2783, Dret_0158, Dbac_0552, Desal_1466)
- lldD (L-lactate dehydrogenase, FMN-dependent): 5 of 6 genomes (DVU2784, DvMF_1204, Dret_0157, Dbac_1976, Desal_1465)
- glcB (Malate synthase G (EC 2.3.3.9)): 1 of 6 genomes (Dbac_2068)
